methoxyamine
Bos taurus, Comparative Toxicogenomics Database, MeSH C005214

Interactions in context:
- methoxyamine inhibits the reaction [Acrolein affects the metabolism of ALB protein] (PMID 14978244)
